A KEGG ortholog group

[Functional classification]
KEGG Orthology (KO) > Brite Hierarchies > Protein families: signaling and cellular processes > Transporters
Transporters > Other transporters > Accessory factors involved in transport

This ortholog is transmembrane protein 235.
KEGG ortholog K28844
Symbol: TMEM235

[Genes in model organisms]
Homo sapiens (human): TMEM235
Mus musculus (house mouse): Tmem235
Rattus norvegicus (rat): Tmem235
Danio rerio (zebrafish): 100000694, tmem235b

[Cross-references]
TC: 8.A.16.2

[References]
Maher GJ et al. The cataract-associated protein TMEM114, and TMEM235, are glycosylated transmembrane proteins that are distinct from claudin family members. FEBS Lett 585:2187-92 (2011) doi:10.1016/j.febslet.2011.05.060
